A drug group

[Class]
Antineoplastic

The drug group described above: PARP inhibitor
KEGG drug group DG02942
Also called: Poly (ADP-ribose) polymerase inhibitor

[Members]
D09730  Olaparib (JAN/USAN/INN)  <JP/US>
Niraparib
D10140  Niraparib (USAN)
D11895  Niraparib tosylate (USAN); Niraparib tosilate hydrate (JAN)  <JP/US>
Rucaparib
D10079  Rucaparib (USAN/INN)
D10157  Rucaparib phosphate (USAN)
D10982  Rucaparib camsylate (USAN)  <US>
Talazoparib
D10732  Talazoparib (USAN/INN)
D10733  Talazoparib tosylate (USAN); Talazoparib tosilate (JAN)  <JP/US>
D09692  Veliparib (JAN/USAN/INN)
D11426  Pamiparib (USAN/INN)
D09913  Iniparib (USAN/INN)
D12981  Saruparib (USAN/INN)

[Comment]
ATC code: L01XK
